# L-erythro-4-hydroxyglutamate:2-oxoglutarate aminotransferase
KEGG reaction R05052

[Equation]
L-erythro-4-Hydroxyglutamate + 2-Oxoglutarate <=> (4R)-4-Hydroxy-2-oxoglutarate + L-Glutamate

[Compounds]
* L-Glutamate (C00025, C5H9NO4)
* 2-Oxoglutarate (C00026, C5H6O5)
* (4R)-4-Hydroxy-2-oxoglutarate (C05946, C5H6O6)
* L-erythro-4-Hydroxyglutamate (C05947, C5H9NO5)

[Substrate-product pairs]
* L-Glutamate / 2-Oxoglutarate (RC00006)
* (4R)-4-Hydroxy-2-oxoglutarate / L-erythro-4-Hydroxyglutamate (RC00006)

[Pathways]
* Arginine and proline metabolism (map00330)
* Metabolic pathways (map01100)

[Enzymes]
* aspartate transaminase (EC 2.6.1.1)
* 4-hydroxyglutamate transaminase (EC 2.6.1.23)

[Orthologs]
* aspartate aminotransferase, chloroplastic (ASP5, K00811): Arabidopsis ASP5
* aspartate aminotransferase (aspB, K00812)
* aspartate aminotransferase (aspC, K00813): E. coli aspC
* aspartate aminotransferase (yhdR, K11358)
* aspartate aminotransferase, cytoplasmic (GOT1, AAT2, K14454): human GOT1L1, GOT1; budding yeast AAT2; Arabidopsis ASP4, ASP3, ASP2
* aspartate aminotransferase, mitochondrial (GOT2, K14455): human GOT2; budding yeast AAT1; Arabidopsis ASP1

[Cross-references]
* RHEA: 31238
